cyclocurcumin
organism not stated, Comparative Toxicogenomics Database, MeSH C000723449

Cyclocurcumin affects the folding of protein:
- APP (PMID 28004737)

Cyclocurcumin binds to protein:
- CRP (PMID 33861438)

Effects on cell and tissue processes:
- cyclocurcumin affects amyloid fibril formation (PMID 39857387)
- cyclocurcumin affects regulation of amyloid fibril formation (PMID 28004737)
